EC 4.2.3.185: ent-atiserene synthase

Reaction catalysed:
- ent-copalyl diphosphate = ent-atiserene + diphosphate
Comments:
- Isolated from the plant Isodon rubescens and several species of Aconitum as well as species of Streptomyces.
Class: Lyases (EC 4.-.-.-) > Carbon-oxygen lyases (EC 4.2.-.-) > Acting on phosphates (EC 4.2.3.-)
Rhea reactions: ent-copalyl diphosphate = ent-atiserene + diphosphate (RHEA:54496)
Cofactors recorded on its proteins: Mg(2+) (3)
Pathways recorded on its proteins:
- Secondary metabolite biosynthesis; terpenoid biosynthesis (3)

Swiss-Prot proteins (3 in 3 organisms):
- Isodon japonicus (Scutellaria japonica): KSL1 (A0A5P8DI06)
- Isodon rubescens (Rabdosia rubescens): KSL4 (A0A1Z3GBK8)
- Ricinus communis (Castor bean): KSL4 (B9SIM3)
